Pathway: fatty acid biosynthesis
Organism: Shigella flexneri

Class: Lipid metabolism

Member: Biotin carboxyl carrier protein of acetyl-CoA carboxylase, gene accB (SF3293), UniProt P0ABE1
  Function: This protein is a component of the acetyl coenzyme A carboxylase complex; first, biotin carboxylase catalyzes the carboxylation of the carrier protein and then the transcarboxylase transfers the carboxyl group to form malonyl-CoA.
Member: Acyl carrier protein, gene acpP (SF1098), UniProt P0A6B3
  Location: Cytoplasm
  Function: Carrier of the growing fatty acid chain in fatty acid biosynthesis.
  Evidence for the pathway: by sequence model
Member: Acyl carrier protein, gene acpP (CP0124), UniProt P0A199
  Location: Cytoplasm
  Function: Carrier of the growing fatty acid chain in fatty acid biosynthesis.
Member: 3-hydroxydecanoyl-[acyl-carrier-protein] dehydratase, gene fabA (SF0954), UniProt P0A6Q5, EC 4.2.1.59, 5.3.3.14
  a (3R)-hydroxyacyl-[ACP] = a (2E)-enoyl-[ACP] + H2O [RHEA:13097]
  (3R)-hydroxydecanoyl-[ACP] = (2E)-decenoyl-[ACP] + H2O [RHEA:41860]
  (2E)-decenoyl-[ACP] = (3Z)-decenoyl-[ACP] [RHEA:23568]
  Location: Cytoplasm
Member: 3-oxoacyl-[acyl-carrier-protein] synthase 2, gene fabF (SF1099), UniProt P0AAI8, EC 2.3.1.179
  a fatty acyl-[ACP] + malonyl-[ACP] + H(+) = a 3-oxoacyl-[ACP] + holo-[ACP] + CO2 [RHEA:22836]
  (9Z)-hexadecenoyl-[ACP] + malonyl-[ACP] + H(+) = 3-oxo-(11Z)-octadecenoyl-[ACP] + holo-[ACP] + CO2 [RHEA:55040]
  Evidence for the pathway: by similarity
Member: 3-oxoacyl-[acyl-carrier-protein] reductase FabG, gene fabG (SF1097), UniProt P0AEK3, EC 1.1.1.100
  a (3R)-hydroxyacyl-[ACP] + NADP(+) = a 3-oxoacyl-[ACP] + NADPH + H(+) [RHEA:17397]
  Function: Catalyzes the NADPH-dependent reduction of beta-ketoacyl-ACP substrates to beta-hydroxyacyl-ACP products, the first reductive step in the elongation cycle of fatty acid biosynthesis.
Member: Beta-ketoacyl-[acyl-carrier-protein] synthase III, gene fabH (SF1095), UniProt Q83RS8, EC 2.3.1.180
  malonyl-[ACP] + acetyl-CoA + H(+) = 3-oxobutanoyl-[ACP] + CO2 + CoA [RHEA:12080]
  Location: Cytoplasm
  Evidence for the pathway: by sequence model
Member: Enoyl-[acyl-carrier-protein] reductase [NADH] FabI, gene fabI (SF1293), UniProt P0AEK6, EC 1.3.1.9
  a 2,3-saturated acyl-[ACP] + NAD(+) = a (2E)-enoyl-[ACP] + NADH + H(+) [RHEA:10240]
  Function: Catalyzes the reduction of a carbon-carbon double bond in an enoyl moiety that is covalently linked to an acyl carrier protein (ACP). Involved in the elongation cycle of fatty acid which are used in the lipid metabolism and in the biotin biosynthesis (By similarity).
